yeast Aat1p involved in amino acid metabolism
Organism: Saccharomyces cerevisiae S288C
Type: Gene Ontology causal activity model
Gene products: AAT1

Activities:
1. L-aspartate:2-oxoglutarate transaminase activity, enabled by AAT1 [sequence alignment: PMID 1482685]
   occurs in: mitochondrion [PMID 14576278, PMID 16823961, PMID 22010850, PMID 24769239]
   part of: L-aspartate biosynthetic process [PMID 33397945]